propachlor
Homo sapiens, Comparative Toxicogenomics Database, MeSH C011088

Propachlor results in increased activity of protein:
- CYP1A1, CYP1A2 (PMID 10813365)

Propachlor affects the activity of protein:
- TP53 (PMID 35435491)
